Automatic matches of the figure's words to Homo sapiens gene names (unchecked): GFAP, STAT3, MAPK9, MAPK8, MAPK11, NFKB1, MAPK14, MAPK10, MAPK12, MAPK3, MAPK13, MAPK1

Caption: Complex interactions between intracellular cascades result in a unique pattern of astrocyte reactivity in ND. (1) Many signals can trigger astrocyte reactivity (see Section How do Astrocytes become Reactive? and Figure ) such as cytokines, purines or abnormal epitopes like aggregated proteins. Astrocytes may also react to the absence of “resting signals” from neighboring cells, which occurs with neuronal death in ND. (2) These molecular signals are detected by specific receptor complexes at the astrocyte membrane, which activate several signaling cascades such as the JAK/STAT3 pathway, the NF-κB pathway, and the MAP kinase pathway (see also Figure ). These pathways and their effectors interact either directly or indirectly, in the cytoplasm, in the nucleus, or on DNA promoter regions (see Section Additional Levels of Complexity). Recent studies support the idea that these cascades eventually converge on the JAK/STAT3 pathway, triggering a transcriptional program of reactivity in astrocytes. This program is modulated at several levels. (3) Disease-specific proteins (mHtt, mSOD1) endogenously expressed in astrocytes as well as internalized aggregated proteins (Aβ) can directly interfere with these signaling cascades or with transcriptional activity. (4) Several environmental factors may also affect the transcriptional program in reactive astrocytes, such as nuclear factors (other transcription factors, chromatin state) and environmental factors (age, sex). In the brain, dialog with other cell types or the specific brain regions involved is another potential level of modulation. These complex signaling cascades result in (5a) common features of astrocyte reactivity such as the upregulation of GFAP and cellular hypertrophy and (5b) disease-specific outcomes. This scheme illustrates how several signals can converge on a central signaling cascade that, in turn, is modulated in a disease- and environment-specific manner to produce a particular functional outcome.
Paper: Elusive roles for reactive astrocytes in neurodegenerative diseases. Lucile Ben Haim, et al. Front Cell Neurosci. 2015;9:278. PMC4522610, F3
Pathway figure: Complex interactions between intracellular cascades result in a unique pattern of astrocyte reactivity in ND
